MNXR170514: reaction in the MetaNetX namespace

Reaction: reduced [NADPH--hemoprotein reductase] + O2 + ent-cassa-12,15-dien-2-one = oxidized [NADPH--hemoprotein reductase] + ent-3beta-hydroxycassa-12,15-dien-2-one + H2O
Not balanced or not checked.
Compounds:
- reduced [NADPH--hemoprotein reductase] (MNXM1090405; rheaG:11964)
- O2 (MNXM735438; chebi:15379), O2, charge 0, SMILES O=O
- ent-cassa-12,15-dien-2-one (MNXM745663; chebi:138969), C20H30O, charge 0, SMILES C=CC1=CC[C@@H]2[C@H](CC[C@@H]3C(C)(C)CC(=O)C[C@@]23C)[C@@H]1C
- oxidized [NADPH--hemoprotein reductase] (MNXM1090406; rheaG:11965)
- ent-3beta-hydroxycassa-12,15-dien-2-one (MNXM745664; chebi:138970), C20H30O2, charge 0, SMILES C=CC1=CC[C@@H]2[C@H](CC[C@@H]3C(C)(C)[C@H](O)C(=O)C[C@@]23C)[C@@H]1C
- H2O (WATER; mnx:WATER), H2O, charge 0, SMILES [H]O[H]

The same reaction in each source database:
- Rhea 55492: ent-cassa-12,15-dien-2-one + reduced [NADPH--hemoprotein reductase] + O2 = ent-3beta-hydroxycassa-12,15-dien-2-one + oxidized [NADPH--hemoprotein reductase] + H2O + H(+)
